Enzyme: carboxypeptidase D
EC 3.4.16.6
Class: Hydrolases > Acting on peptide bonds (peptidases) > Serine-type carboxypeptidases
Also called: cereal serine carboxypeptidase II; Saccharomyces cerevisiae KEX1 gene product; carboxypeptidase Kex1; gene KEX1 serine carboxypeptidase; KEX1 carboxypeptidase; KEX1 proteinase; KEX1DELTAp; CPDW-II; serine carboxypeptidase (misleading); Phaseolus proteinase

## Reaction
  Preferential release of a C-terminal arginine or lysine residue

## Comment
  A carboxypeptidase with optimum pH 4.5-6.0, inhibited by diisopropyl fluorophosphate, and sensitive to thiol-blocking reagents (reviewed in [1]). In peptidase family S10 (carboxypeptidase C family).

## Orthologs
  carboxypeptidase D (KEX1, K01288): budding yeast KEX1

## History
  EC 3.4.16.6 created 1972 as EC 3.4.12.1, transferred 1978 to EC 3.4.16.1, part transferred 1993 to EC 3.4.16.6 (EC 3.4.16.3 created 1972 as EC 3.4.12.12, transferred 1978 to EC 3.4.16.3, transferred 1992 to EC 3.4.16.1), (EC 3.4.21.13 created 1972, transferred 1978 to EC 3.4.16.1), modified 2011

## References
  Breddam K. Serine carboxypeptidases. A review. Carlsberg Res Commun 51:83-128 (1986)
  Breddam K et al. Primary structure and enzymatic properties of carboxypeptidase II from wheat bran. Carlsberg Res Commun 52:297-311 (1987)
  Dmochowska A et al. Yeast KEX1 gene encodes a putative protease with a carboxypeptidase B-like function involved in killer toxin and alpha-factor precursor processing. Cell 50:573-84 (1987) PMID:3301004
  Liao DI et al. Refined atomic model of wheat serine carboxypeptidase II at 2.2-A resolution. Biochemistry 31:9796-812 (1992) PMID:1390755
